The Diphtheria Toxin (DT) Family (TC 1.C.7)
===========================================

Transporter Classification Database family. Class 1: Channels/Pores; subclass 1.C: Pore-Forming Toxins (Proteins and Peptides).

The DT family consists of a single protein, diphtheria toxin (DT). DT is synthesized as a 535 amino acyl residue protein encoded by the tox gene of corynebacteriophage beta in Corynebacterium diphtheriae. The protein is secreted as a single polypeptide chain in a leader peptide-dependent process and is then cleaved between arg-193 and ser-194 by extracellular trypsin-like proteases. This cleavage event yields the N-terminal A chain that contains the NAD+:diphtheramide ADP ribosyl transferase (EC 2.4.2.36) activity, and the C-terminal B chain that forms the transmembrane channel that allows the A chain to enter the cytoplasm of the eukaryotic cell where the latter exerts its toxic effect by ADP ribosylating a histidyl residue on the N-terminal region of elongation factor 2 (EF2). In the extracellular environment, the A and B chains are held together by a disulfide bridge.

Diphtheria toxin serves as the prototype for two chain (or multidomain) bacterial and plant toxins. The B chain binds to the external plasma membrane receptor as a prelude to channel formation. The C-terminal half of the B chain is the receptor binding domain while the N-terminal half as well as part of the binding domain comprise the channel. While the translocation process and the structure of the membrane embedded channel are not understood in detail, translocation has been reported to require energy. Lai et al. (2008) reported that of the deeply inserted helices in the Diphtheria toxin T domain: helices 5, 8, and 9, interact strongly and promote pore formation, while helices 6/7 limit pore formation.

Other well-characterized toxins that have an AB structure, where B translocates A, include botulinum neurotoxins A-G, several chlostridial neurotoxins, two anthrax neurotoxins, and tetanus neurotoxin. Membrane insertion of the B chain and channel formation often occur after phagocytosis in vesicles or the endoplasmic reticulum where acid pH induces the conformational change that accompanies insertion into the endosomal membrane. After disulfide reduction, exposure to the neutral pH of the cytosol may trigger the final translocation of the A-chain. DT appears to form oligomers with variable stoichiometry and pore size. The greater the number of monomers, the larger the pore size (Sharpe and London, 1999).

The diphtheria toxin T domain helps translocate the A chain of the toxin across membranes. The membrane topography of the diphtheria toxin T domain linked to the A chain revealed a transient transmembrane hairpin and potential translocation mechanisms (Wang and London, 2009).

The transport reaction catalyzed by DT is:

A-chain (out) → A-chain (in).